Type: chemical
Organism: Homo sapiens

Targets:
- [this chemical] up-regulates the activity of ESR1 by chemical activation. PMID 9048584
- [this chemical] down-regulates the activity of ESR1 by chemical inhibition. PMID 9048584
- [this chemical] down-regulates the activity of ESR2 by chemical inhibition. PMID 9048584

Regulator: afimoxifene
Identifier: CHEBI:44616